abiraterone
Rattus norvegicus, Comparative Toxicogenomics Database, MeSH C089740

Abiraterone results in decreased activity of protein:
- Cyp17a1 (PMID 25993309)
